MIBiG BGC0000906: heme D1

Organism: Heliophilum fasciatum (NCBI taxon 35700)
Biosynthetic class: other
Locus: EU068732.1
Annotation: completeness unknown, quality questionable.

Compounds
heme D1: C34H30FeN4O10, 710.1311 Da; SMILES [H+].[H+].[H+].[H+].CC1=C(C2=CC3=NC(=CC4=NC(=C(C4(C)CC(=O)[O-])[O-])C=C5C(C(=O)C(=N5)C=C1[N-]2)(C)CC(=O)[O-])C(=C3/C=C/C(=O)[O-])C)CCC(=O)[O-].[Fe+2]; database ids pubchem:6438545

Genes, in cluster order
tatC (ABG57081.2; 256 aa, + strand): TatC
ligT (ABG57079.2; 206 aa, + strand): LigT
hep2 (ABG57080.2; 320 aa, + strand): Hep2. predicted role: biosynthetic, additional
ccs1 (ABU41504.1; 451 aa, + strand): Ccs1
ccsA (ABU41505.1; 281 aa, + strand): CcsA
cysGB (ABU41506.1; 210 aa, + strand): CysGB
hemA2 (ABU41507.1; 431 aa, + strand): HemA2
hemC (ABU41508.1; 315 aa, + strand): HemC
hemD (ABU41509.1; 512 aa, + strand): HemD. predicted role: biosynthetic, additional; domains TP_methylase
nirJ1 (ABU41510.1; 392 aa, + strand): NirJ1. predicted role: biosynthetic, additional; domains PF04055, Fer4_12, TIGR04085
hemB (ABU41511.1; 329 aa, + strand): HemB
nirJ2 (ABU41512.1; 330 aa, + strand): NirJ2. predicted role: biosynthetic, additional; domains PF04055, Fer4_12, TIGR04085, SPASM
nirD (ABU41513.1; 165 aa, + strand): NirD
nirL (ABU41514.1; 159 aa, + strand): NirL
hemL (ABU41515.1; 424 aa, + strand): HemL. predicted role: biosynthetic, additional; domain order Aminotran_3
orf311 (ABG57078.2; 311 aa, + strand): hypothetical protein

References: PMID 16914272, PMID 17906152